Organism: Homo sapiens
Cofactors: FAD
EC: 1.3.8.5
Copies in the complex: 4

Function
Has greatest activity toward short branched chain acyl-CoA derivative such as (s)-2-methylbutyryl-CoA, isobutyryl-CoA, and 2-methylhexanoyl-CoA as well as toward short straight chain acyl-CoAs such as butyryl-CoA and hexanoyl-CoA. Can use valproyl-CoA as substrate and may play a role in controlling the metabolic flux of valproic acid in the development of toxicity of this agent.

Reactions catalysed
Butyryl-CoA + electron-transfer flavoprotein <=> Crotonoyl-CoA + Reduced electron-transfer flavoprotein
Hexanoyl-CoA + electron-transfer flavoprotein => (2E)-Hexenoyl-CoA + Reduced electron-transfer flavoprotein
Isobutyryl-CoA => Methacrylyl-CoA
2-Methylbutyryl-CoA + electron-transfer flavoprotein => Tiglyl-CoA + Reduced electron-transfer flavoprotein
Isovaleryl-CoA + electron-transfer flavoprotein => 3-Methylcrotonyl-CoA + Reduced electron-transfer flavoprotein
Isobutyryl-CoA + electron-transfer flavoprotein => Methacrylyl-CoA + Reduced electron-transfer flavoprotein
4-ene-Valproic acid + Coenzyme A => 4-ene-Valproic acid CoA
Valproic acid CoA + NAD => 2-ene-Valproic acid CoA + NADH

Enzyme or complex: Short/branched chain specific acyl-CoA dehydrogenase, mitochondrial (ACADSB, UniProt P45954)